Equation: 1-(beta-D-ribofuranosyl)-1,4-dihydronicotinamide + a quinone + H(+) = beta-nicotinamide D-riboside + a quinol
Left side:
- 1-(beta-D-ribofuranosyl)-1,4-dihydronicotinamide [1-(β-D-ribofuranosyl)-1,4-dihydronicotinamide]: CHEBI:55458; formula C11H16N2O5, charge 0; SMILES NC(=O)C1=CN([C@@H]2O[C@H](CO)[C@@H](O)[C@H]2O)C=CC1
- a quinone [1,4-benzoquinones]: CHEBI:132124; formula C6O2R4, charge 0; SMILES [1*]C1=C([2*])C(=O)C([3*])=C([4*])C1=O
- H(+) [hydron]: CHEBI:15378; formula H, charge 1; SMILES [H+]
Right side:
- beta-nicotinamide D-riboside [N-ribosylnicotinamide]: CHEBI:15927; formula C11H15N2O5, charge 1; SMILES NC(=O)c1ccc[n+]([C@@H]2O[C@H](CO)[C@@H](O)[C@H]2O)c1
- a quinol [hydroquinones]: CHEBI:24646; formula C6H2O2R4, charge 0; SMILES [1*]c1c([2*])c(O)c([3*])c([4*])c1O
Reaction SMILES (left to right): NC(=O)C1=CN([C@@H]2O[C@H](CO)[C@@H](O)[C@H]2O)C=CC1.[1*]C1=C([2*])C(=O)C([3*])=C([4*])C1=O.[H+]>>NC(=O)C1=C[N+]([C@@H]2O[C@H](CO)[C@@H](O)[C@H]2O)=CC=C1.[1*]C1=C(O)C([4*])=C([3*])C(O)=C1[2*]
Status: approved, chemically balanced.

Enzymes curated in Swiss-Prot (4 proteins, 4 organisms):
- Homo sapiens (Human): NQO2 (P16083; experimental; PMID:18579530)
- Mus musculus (Mouse): Nqo2 (Q9JI75)
- Pongo abelii (Sumatran orangutan) (Pongo pygmaeus abelii): NQO2 (Q5RBB9)
- Rattus norvegicus (Rat): Nqo2 (Q6AY80)

Literature: PMID:9050836, PMID:14465018, PMID:9367528

Enzyme classification: EC 1.10.5.1, ribosyldihydronicotinamide dehydrogenase (quinone)
Gene Ontology function: GO:0001512 dihydronicotinamide riboside quinone reductase activity
Cross-references: MetaCyc 1.10.99.2-RXN; KEGG R07361
Rhea entry RHEA:12364.
